Pou3f4: innate immunity interactions
Curated in InnateDB. Organism: Mus musculus.

Pou3f4 interacts with Epha4 (physical association; Epha4 dna). chromatin immunoprecipitation assay, embryo, PMID 25299585